Curated chemical-gene interactions, Comparative Toxicogenomics Database
Organism: Sus scrofa

The compound results in decreased expression of protein:
- IL6 (PMID 24105867)

Interactions in context:
- the compound inhibits the reaction [Brimonidine Tartrate results in increased phosphorylation of CREB1 protein] (PMID 17680988)
- the compound inhibits the reaction [Colforsin results in increased phosphorylation of CREB1 protein] (PMID 17680988)
- the compound inhibits the reaction [Amphotericin B results in increased expression of IL6 protein] (PMID 24105867)
- the compound inhibits the reaction [Amphotericin B results in increased expression of PRKACG protein] (PMID 24105867)

Effects on cell and tissue processes:
- the compound results in decreased activation of protein kinase A activity, in Spermatozoa (PMID 26582256)
- [the compound co-treated with Amphotericin B] results in increased nitric oxide biosynthetic process, in Kidney, Cell Line (PMID 24105867)
- the compound results in decreased peptidyl-tyrosine phosphorylation, in Spermatozoa (PMID 26582256)
- the compound inhibits the reaction [Brimonidine Tartrate results in increased positive regulation of CREB transcription factor activity], in Kidney, Cell Line, Tumor (PMID 17680988)
- the compound inhibits the reaction [Colforsin results in increased positive regulation of CREB transcription factor activity], in Kidney, Cell Line, Tumor (PMID 17680988)

Compound: N-(2-(4-bromocinnamylamino)ethyl)-5-isoquinolinesulfonamide (MeSH C063509)
